Organism: Rhizomucor miehei

Sub-pathway: pyruvate from D-glyceraldehyde 3-phosphate
Step 1 of 5: Glyceraldehyde-3-phosphate dehydrogenase, gene GPD, UniProt Q8NK47, EC 1.2.1.12
  D-glyceraldehyde 3-phosphate + phosphate + NAD(+) = (2R)-3-phospho-glyceroyl phosphate + NADH + H(+) [RHEA:10300]
  Location: Cytoplasm

Pathway: glycolysis (carbohydrate degradation) in Rhizomucor miehei.
